A compound

Properties:
- Formula: C15H24N2O2
- Exact mass: 264.1838
- Mol weight: 264.3633

Classification:
- Phytochemical compounds > Alkaloids > Alkaloids derived from lysine > Quinolizidine alkaloids

This compound is Nuttalline.
KEGG compound C10776

Cross-references:
- CAS: 23360-87-4
- PubChem: 12959
- ChEBI: 181921 7659
- KNApSAcK: C00002229
- NIKKAJI: J105.046J
